Organism: Homo sapiens
Source: CollecTRI2
Regulator class: candidate transcription cofactor
Content: signed links from curated resources and from text mining of abstracts (ExTRI2); counts in brackets are statements of an increase or a decrease

Activated targets (3):
- PTCRA (pre T cell antigen receptor alpha): ExTRI2; PMID 20348955
- HBB (hemoglobin subunit beta): ExTRI2; PMID 17437998
- EPB42 (erythrocyte membrane protein band 4.2): ExTRI2; PMID 17437998

Repressed targets (7):
- CDKN1A (cyclin dependent kinase inhibitor 1A): ExTRI2; PMID 25238756
- PROC (protein C, inactivator of coagulation factors Va and VIIIa): ExTRI2; PMID 23387557
- NABP2 (nucleic acid binding protein 2): ExTRI2; PMID 37640700
- DVL3 (dishevelled segment polarity protein 3): ExTRI2; PMID 20658532
- LRP6 (LDL receptor related protein 6): ExTRI2; PMID 20658532
- MYC (MYC proto-oncogene, bHLH transcription factor): ExTRI2; PMID 15782145
- LMO2 (LIM domain only 2): ExTRI2; PMID 17437998

Targets with no sign in the literature, given a negative sign by the database's default rules (1):
- LDB1 (LIM domain binding 1): ExTRI2; PMID 20348955

Regulator: SSBP2 (single stranded DNA binding protein 2)
